A KEGG ortholog group

Reactions catalysed:
* UDP-D-galactose + Tn antigen <=> UDP + Thomsen-Friedenreich antigen (R05908)

Pathways:
* Mucin type O-glycan biosynthesis (map00512)
* Other types of O-glycan biosynthesis (map00514)
* Metabolic pathways (map01100)

Modules:
* O-glycan biosynthesis, mucin type core (M00056)

Diseases:
* Tn syndrome (H01188)
* Atypical hemolytic uremic syndrome (H01434)

Functional classification:
* KEGG Orthology (KO) > Brite Hierarchies > Protein families: metabolism > Glycosyltransferases
* Glycosyltransferases > Glycan extension > Type 3 chain
* Glycosyltransferase reactions [br08203.html] > Galactosyltransferase reactions

The ortholog described above: C1GALT1-specific chaperone 1
KEGG ortholog K09653
Symbol: C1GALT2, C1GALT1C1

Genes in model organisms:
* Homo sapiens (human): C1GALT1C1, C1GALT1C1L
* Mus musculus (house mouse): C1galt1c1
* Rattus norvegicus (rat): C1galt1c1
* Danio rerio (zebrafish): c1galt1c1

Cross-references:
* CAZy: GT31

References:
* Kudo T et al. Molecular cloning and characterization of a novel UDP-Gal:GalNAc(alpha) peptide beta 1,3-galactosyltransferase (C1Gal-T2), an enzyme synthesizing a core 1 structure of O-glycan. J Biol Chem 277:47724-31 (2002) doi:10.1074/jbc.M205839200
